Curated chemical-gene interactions, Comparative Toxicogenomics Database (part 8 of 27)
Organism: Mus musculus

- [the compound deficiency co-treated with Choline deficiency co-treated with Folic Acid deficiency] results in increased methylation of EFNB2 gene (PMID 20938992)
- [the compound deficiency co-treated with Choline deficiency co-treated with Folic Acid deficiency] results in decreased methylation of EFR3B gene (PMID 20938992)
- [the compound co-treated with Choline co-treated with Folic Acid co-treated with Betaine co-treated with Vitamin B 12 co-treated with Zinc] results in decreased expression of EGFR mRNA (PMID 33549593)
- the compound inhibits the reaction [Gefitinib promotes the reaction [Urethane results in increased phosphorylation of EGFR protein]] (PMID 38521369)
- [the compound deficiency co-treated with Choline deficiency co-treated with Folic Acid deficiency] results in increased methylation of EGLN3 gene (PMID 20938992)
- [the compound co-treated with Choline co-treated with Folic Acid co-treated with Betaine co-treated with Vitamin B 12 co-treated with Zinc] results in decreased expression of EGR1 mRNA (PMID 33549593)
- [the compound deficiency co-treated with Choline deficiency co-treated with Folic Acid deficiency] results in decreased methylation of EGR1 gene (PMID 20938992)
- [the compound deficiency co-treated with Choline deficiency co-treated with Folic Acid deficiency] results in increased expression of EGR2 mRNA (PMID 20938992)
- [the compound deficiency co-treated with Choline deficiency co-treated with Folic Acid deficiency] results in decreased methylation of EGR3 gene (PMID 20938992)
- [the compound deficiency co-treated with Choline deficiency co-treated with Folic Acid deficiency] results in decreased methylation of EHBP1L1 gene (PMID 20938992)
- [the compound deficiency co-treated with Choline deficiency co-treated with Folic Acid deficiency] results in decreased expression of EHD3 mRNA (PMID 20938992)
- [the compound deficiency co-treated with Choline deficiency co-treated with Folic Acid deficiency] results in increased expression of EHF mRNA (PMID 20938992)
- [the compound deficiency co-treated with Choline deficiency co-treated with Folic Acid deficiency] results in increased expression of EID1 mRNA (PMID 20938992)
- [the compound deficiency co-treated with Choline deficiency co-treated with Folic Acid deficiency] results in increased expression of EID2 mRNA (PMID 20938992)
- [the compound deficiency co-treated with Choline deficiency co-treated with Folic Acid deficiency] results in decreased methylation of EIF2AK3 gene (PMID 20938992)
- [the compound deficiency co-treated with Choline deficiency co-treated with Folic Acid deficiency] results in increased methylation of EIF2B4 gene (PMID 20938992)
- [the compound deficiency co-treated with Choline deficiency co-treated with Folic Acid deficiency] results in increased expression of EIF3C mRNA (PMID 20938992)
- [the compound deficiency co-treated with Choline deficiency co-treated with Folic Acid deficiency] results in decreased methylation of EIF3F gene (PMID 20938992)
- [the compound deficiency co-treated with Choline deficiency co-treated with Folic Acid deficiency] results in increased methylation of EIF3M gene (PMID 20938992)
- [the compound deficiency co-treated with Choline deficiency co-treated with Folic Acid deficiency] results in decreased expression of EIF4B mRNA (PMID 20938992)
- [the compound deficiency co-treated with Choline deficiency co-treated with Folic Acid deficiency] results in increased methylation of and results in decreased expression of EIF4E2 (PMID 20938992)
- [the compound deficiency co-treated with Choline deficiency co-treated with Folic Acid deficiency] results in increased methylation of EIF4E2 gene (PMID 20938992)
- [the compound deficiency co-treated with Choline deficiency co-treated with Folic Acid deficiency] results in decreased expression of EIF4EBP2 mRNA (PMID 20938992)
- [the compound deficiency co-treated with Choline deficiency co-treated with Folic Acid deficiency] results in decreased methylation of EIF4EBP2 gene (PMID 20938992)
- [the compound deficiency co-treated with Choline deficiency co-treated with Folic Acid deficiency] results in increased methylation of EIF4G3 gene (PMID 20938992)
- [the compound deficiency co-treated with Choline deficiency co-treated with Folic Acid deficiency] results in decreased methylation of EIF4H gene (PMID 20938992)
- [the compound deficiency co-treated with Choline deficiency co-treated with Folic Acid deficiency] results in increased expression of ELF3 mRNA (PMID 20938992)
- [the compound deficiency co-treated with Choline deficiency co-treated with Folic Acid deficiency] results in decreased methylation of ELFN1 gene (PMID 20938992)
- [the compound deficiency co-treated with Choline deficiency co-treated with Folic Acid deficiency] results in decreased methylation of ELL2 gene (PMID 20938992)
- [the compound deficiency co-treated with Choline deficiency co-treated with Folic Acid deficiency] results in increased expression of ELN mRNA (PMID 20938992)
- [the compound deficiency co-treated with Choline deficiency co-treated with Folic Acid deficiency] results in decreased expression of ELOVL6 mRNA (PMID 20938992)
- [Choline deficiency co-treated with Folic Acid deficiency co-treated with the compound deficiency] results in increased expression of ELOVL7 mRNA (PMID 29127188)
- [the compound deficiency co-treated with Choline deficiency co-treated with Folic Acid deficiency] results in increased expression of ELOVL7 mRNA (PMID 20938992)
- [the compound deficiency co-treated with Choline deficiency co-treated with Folic Acid deficiency] results in increased expression of EMB mRNA (PMID 20938992)
- [the compound deficiency co-treated with Choline deficiency co-treated with Folic Acid deficiency] results in increased methylation of EMB gene (PMID 20938992)
- [the compound deficiency co-treated with Choline deficiency co-treated with Folic Acid deficiency] results in increased methylation of EMC3 gene (PMID 20938992)
- [the compound deficiency co-treated with Choline deficiency co-treated with Folic Acid deficiency] results in increased expression of EMILIN2 mRNA (PMID 20938992)
- [the compound deficiency co-treated with Choline deficiency co-treated with Folic Acid deficiency] results in decreased expression of EMILIN3 mRNA (PMID 20938992)
- [the compound deficiency co-treated with Choline deficiency co-treated with Folic Acid deficiency] results in increased methylation of EMILIN3 gene (PMID 20938992)
- [the compound deficiency co-treated with Choline deficiency co-treated with Folic Acid deficiency] results in increased expression of EML1 mRNA (PMID 20938992)
- [the compound deficiency co-treated with Choline deficiency co-treated with Folic Acid deficiency] results in increased expression of EMP1 mRNA (PMID 20938992)
- [the compound deficiency co-treated with Choline deficiency co-treated with Folic Acid deficiency] results in increased expression of EMP2 mRNA (PMID 20938992)
- [the compound deficiency co-treated with Choline deficiency co-treated with Folic Acid deficiency] results in increased expression of ENAH mRNA (PMID 20938992)
- [the compound deficiency co-treated with Choline deficiency co-treated with Folic Acid deficiency] results in increased expression of ENC1 mRNA (PMID 20938992)
- [the compound deficiency co-treated with Choline deficiency co-treated with Folic Acid deficiency] results in decreased methylation of ENDOD1 gene (PMID 20938992)
- [the compound deficiency co-treated with Choline deficiency co-treated with Folic Acid deficiency] results in increased methylation of ENOX1 gene (PMID 20938992)
- [the compound deficiency co-treated with Choline deficiency co-treated with Folic Acid deficiency] results in decreased expression of ENPP3 mRNA (PMID 20938992)
- [the compound deficiency co-treated with Choline deficiency co-treated with Folic Acid deficiency] results in increased expression of ENTPD2 mRNA (PMID 20938992)
- [the compound deficiency co-treated with Choline deficiency co-treated with Folic Acid deficiency] results in increased methylation of ENTPD5 gene (PMID 20938992)
- [the compound deficiency co-treated with Choline deficiency co-treated with Folic Acid deficiency] results in decreased expression of EPAS1 mRNA (PMID 20938992)
- [the compound deficiency co-treated with Choline deficiency co-treated with Folic Acid deficiency] results in decreased methylation of EPAS1 gene (PMID 20938992)
- [the compound deficiency co-treated with Choline deficiency co-treated with Folic Acid deficiency] results in increased expression of EPB41L1 mRNA (PMID 20938992)
- [the compound deficiency co-treated with Choline deficiency co-treated with Folic Acid deficiency] results in decreased methylation of and results in increased expression of EPB41L4A (PMID 20938992)
- [the compound deficiency co-treated with Choline deficiency co-treated with Folic Acid deficiency] results in increased expression of EPB41L4A mRNA (PMID 20938992)
- [the compound deficiency co-treated with Choline deficiency co-treated with Folic Acid deficiency] results in increased methylation of EPB41L4A gene (PMID 20938992)
- [the compound deficiency co-treated with Choline deficiency co-treated with Folic Acid deficiency] results in decreased methylation of EPC2 gene (PMID 20938992)
- [the compound deficiency co-treated with Choline deficiency co-treated with Folic Acid deficiency] results in increased expression of EPCAM mRNA (PMID 20938992)
- [the compound deficiency co-treated with Choline deficiency co-treated with Folic Acid deficiency] results in increased expression of EPDR1 mRNA (PMID 20938992)
- [the compound deficiency co-treated with Choline deficiency co-treated with Folic Acid deficiency] results in increased methylation of EPHB1 gene (PMID 20938992)
- [the compound deficiency co-treated with Choline deficiency co-treated with Folic Acid deficiency] results in increased methylation of EPHB2 gene (PMID 20938992)
- [the compound deficiency co-treated with Choline deficiency co-treated with Folic Acid deficiency] results in decreased methylation of EPHX3 gene (PMID 20938992)
- [the compound deficiency co-treated with Choline deficiency co-treated with Folic Acid deficiency] results in decreased methylation of EPN2 gene (PMID 20938992)
- [the compound deficiency co-treated with Choline deficiency co-treated with Folic Acid deficiency] results in increased expression of EPS15 mRNA (PMID 20938992)
- [the compound deficiency co-treated with Choline deficiency co-treated with Folic Acid deficiency] results in increased expression of EPS8L3 mRNA (PMID 20938992)
- [the compound deficiency co-treated with Choline deficiency co-treated with Folic Acid deficiency] results in increased expression of EPSTI1 mRNA (PMID 20938992)
- [the compound deficiency co-treated with Choline deficiency co-treated with Folic Acid deficiency] results in increased expression of ERBB2 mRNA (PMID 20938992)
- [the compound deficiency co-treated with Choline deficiency co-treated with Folic Acid deficiency] results in decreased expression of ERBB3 mRNA (PMID 20938992)
- [the compound deficiency co-treated with Choline deficiency co-treated with Folic Acid deficiency] results in decreased methylation of ERCC1 gene (PMID 20938992)
- [the compound deficiency co-treated with Choline deficiency co-treated with Folic Acid deficiency] results in decreased methylation of ERCC6 gene (PMID 20938992)
- [the compound deficiency co-treated with Choline deficiency co-treated with Folic Acid deficiency] results in increased expression of ERCC6L mRNA (PMID 20938992)
- [the compound deficiency co-treated with Choline deficiency co-treated with Folic Acid deficiency] results in increased methylation of ERGIC1 gene (PMID 20938992)
- [the compound deficiency co-treated with Choline deficiency co-treated with Folic Acid deficiency] results in decreased methylation of ERI1 gene (PMID 20938992)
- [the compound deficiency co-treated with Choline deficiency co-treated with Folic Acid deficiency] results in increased methylation of ERN1 gene (PMID 20938992)
- [the compound deficiency co-treated with Choline deficiency co-treated with Folic Acid deficiency] results in increased methylation of and results in decreased expression of ERO1B (PMID 20938992)
- [the compound deficiency co-treated with Choline deficiency co-treated with Folic Acid deficiency] results in increased methylation of ERO1B gene (PMID 20938992)
- [the compound deficiency co-treated with Choline deficiency co-treated with Folic Acid deficiency] results in decreased methylation of ESCO1 gene (PMID 20938992)
- [the compound co-treated with Choline co-treated with Folic Acid co-treated with Betaine co-treated with Vitamin B 12 co-treated with Zinc co-treated with Phenobarbital] results in increased expression of ESCO2 mRNA (PMID 33549593)
- [the compound deficiency co-treated with Choline deficiency co-treated with Folic Acid deficiency] results in increased expression of ESPL1 mRNA (PMID 20938992)
- [the compound deficiency co-treated with Choline deficiency co-treated with Folic Acid deficiency] results in increased methylation of ESPN gene (PMID 20938992)
- [the compound deficiency co-treated with Choline deficiency co-treated with Folic Acid deficiency] results in decreased methylation of ESYT1 gene (PMID 20938992)
- [the compound deficiency co-treated with Choline deficiency co-treated with Folic Acid deficiency] results in increased methylation of ETF1 gene (PMID 20938992)
- [the compound deficiency co-treated with Choline deficiency co-treated with Folic Acid deficiency] results in decreased methylation of ETFA gene (PMID 20938992)
- [the compound deficiency co-treated with Choline deficiency co-treated with Folic Acid deficiency] results in decreased expression of ETNK1 mRNA (PMID 20938992)
- [the compound deficiency co-treated with Choline deficiency co-treated with Folic Acid deficiency] results in increased expression of EVC2 mRNA (PMID 20938992)
- [the compound deficiency co-treated with Choline deficiency co-treated with Folic Acid deficiency] results in increased expression of EVI2A mRNA (PMID 20938992)
- [the compound deficiency co-treated with Choline deficiency co-treated with Folic Acid deficiency] results in increased expression of EVI2B mRNA (PMID 20938992)
- [the compound deficiency co-treated with Choline deficiency co-treated with Folic Acid deficiency] results in increased expression of EVL mRNA (PMID 20938992)
- [the compound deficiency co-treated with Choline deficiency co-treated with Folic Acid deficiency] results in increased expression of EVPL mRNA (PMID 20938992)
- [the compound deficiency co-treated with Choline deficiency co-treated with Folic Acid deficiency] results in decreased methylation of EVX1 gene (PMID 20938992)
- [the compound deficiency co-treated with Choline deficiency co-treated with Folic Acid deficiency] results in decreased expression of EXD1 mRNA (PMID 20938992)
- [the compound deficiency co-treated with Choline deficiency co-treated with Folic Acid deficiency] results in increased methylation of and results in decreased expression of EXD2 (PMID 20938992)
- [the compound deficiency co-treated with Choline deficiency co-treated with Folic Acid deficiency] results in increased methylation of EXD2 gene (PMID 20938992)
- [the compound deficiency co-treated with Choline deficiency co-treated with Folic Acid deficiency] results in increased expression of EXO1 mRNA (PMID 20938992)
- [the compound deficiency co-treated with Choline deficiency co-treated with Folic Acid deficiency] results in decreased methylation of EXOC7 gene (PMID 20938992)
- [the compound deficiency co-treated with Choline deficiency co-treated with Folic Acid deficiency] results in increased methylation of EXOC8 gene (PMID 20938992)
- [the compound deficiency co-treated with Choline deficiency co-treated with Folic Acid deficiency] results in decreased methylation of EXOSC8 gene (PMID 20938992)
- [the compound deficiency co-treated with Choline deficiency co-treated with Folic Acid deficiency] results in decreased expression of EXPH5 mRNA (PMID 20938992)
- [the compound deficiency co-treated with Choline deficiency co-treated with Folic Acid deficiency] results in increased expression of EZR mRNA (PMID 20938992)
- [the compound deficiency co-treated with Choline deficiency co-treated with Folic Acid deficiency] results in decreased methylation of F2R gene (PMID 20938992)
- [the compound deficiency co-treated with Choline deficiency co-treated with Folic Acid deficiency] results in decreased methylation of and results in increased expression of FA2H (PMID 20938992)
- [the compound deficiency co-treated with Choline deficiency co-treated with Folic Acid deficiency] results in decreased methylation of FA2H gene (PMID 20938992)
- [the compound deficiency co-treated with Choline deficiency co-treated with Folic Acid deficiency] results in increased expression of FA2H mRNA (PMID 20938992)
- [the compound deficiency co-treated with Choline deficiency co-treated with RXRA gene mutant form] results in decreased expression of FABP1 mRNA (PMID 18952117)
- [the compound deficiency co-treated with Choline deficiency co-treated with RXRA gene mutant form] results in decreased expression of FABP1 protein (PMID 18952117)
- [the compound deficiency co-treated with Choline deficiency] results in decreased expression of FABP1 mRNA (PMID 25712622)
- Quercetin inhibits the reaction [[the compound deficiency co-treated with Choline deficiency] results in decreased expression of FABP1 mRNA] (PMID 25712622)
- [the compound deficiency co-treated with Choline deficiency co-treated with Folic Acid deficiency] results in increased expression of FABP3 mRNA (PMID 20938992)
- [the compound deficiency co-treated with Choline deficiency co-treated with Folic Acid deficiency] results in increased methylation of FABP3 gene (PMID 20938992)
- [Choline deficiency co-treated with Folic Acid deficiency co-treated with the compound deficiency] results in increased expression of FABP4 mRNA (PMID 29127188)
- [the compound deficiency co-treated with Choline deficiency co-treated with Folic Acid deficiency] results in increased expression of FABP4 mRNA (PMID 20938992)
- [the compound co-treated with Choline co-treated with Folic Acid co-treated with Betaine co-treated with Vitamin B 12 co-treated with Zinc] results in decreased expression of FABP5 mRNA (PMID 33549593)
- [Choline deficiency co-treated with Folic Acid deficiency co-treated with the compound deficiency] results in increased expression of FABP7 mRNA (PMID 29127188)
- [the compound deficiency co-treated with Choline deficiency co-treated with Folic Acid deficiency] results in increased expression of FABP7 mRNA (PMID 20938992)
- [the compound deficiency co-treated with Choline deficiency co-treated with Folic Acid deficiency] results in decreased methylation of FADS1 gene (PMID 20938992)
- [the compound deficiency co-treated with Choline deficiency co-treated with Folic Acid deficiency] results in increased methylation of FADS2 gene (PMID 20938992)
- [the compound deficiency co-treated with Choline deficiency co-treated with Folic Acid deficiency] results in decreased methylation of and results in increased expression of FADS3 (PMID 20938992)
- [the compound deficiency co-treated with Choline deficiency co-treated with Folic Acid deficiency] results in decreased methylation of FADS3 gene (PMID 20938992)
- [the compound deficiency co-treated with Choline deficiency co-treated with Folic Acid deficiency] results in increased expression of FADS3 mRNA (PMID 20938992)
- [the compound deficiency co-treated with Choline deficiency co-treated with Folic Acid deficiency] results in decreased methylation of FAF2 gene (PMID 20938992)
- [the compound deficiency co-treated with Choline deficiency co-treated with Folic Acid deficiency] results in decreased expression of FAIM2 mRNA (PMID 20938992)
- [the compound deficiency co-treated with Choline deficiency co-treated with Folic Acid deficiency] results in increased methylation of FAM110D gene (PMID 20938992)
- [the compound deficiency co-treated with Choline deficiency co-treated with Folic Acid deficiency] results in decreased methylation of FAM131C gene (PMID 20938992)
- [the compound deficiency co-treated with Choline deficiency co-treated with Folic Acid deficiency] results in increased expression of FANCA mRNA (PMID 20938992)
- [the compound deficiency co-treated with Choline deficiency co-treated with Folic Acid deficiency] results in increased expression of FAR1 mRNA (PMID 20938992)
- [the compound deficiency co-treated with Choline deficiency co-treated with Folic Acid deficiency] results in increased methylation of FAR1 gene (PMID 20938992)
- [the compound deficiency co-treated with Choline deficiency co-treated with Folic Acid deficiency] results in decreased methylation of FARS2 gene (PMID 20938992)
- [3,4,5,3',4'-pentachlorobiphenyl co-treated with the compound deficiency co-treated with Choline deficiency] results in decreased expression of FAS mRNA (PMID 28973532)
- Fenofibrate inhibits the reaction [[the compound deficiency co-treated with Choline deficiency] results in increased expression of FAS mRNA] (PMID 19593819)
- [the compound deficiency co-treated with Choline deficiency co-treated with RXRA gene mutant form] results in increased expression of FAS mRNA (PMID 18952117)
- [the compound deficiency co-treated with Choline deficiency] results in increased expression of FAS mRNA (PMID 19593819)
- NR0B2 protein promotes the reaction [Fenofibrate inhibits the reaction [[the compound deficiency co-treated with Choline deficiency] results in increased expression of FAS mRNA]] (PMID 19593819)
- pirinixic acid inhibits the reaction [[the compound deficiency co-treated with Choline deficiency] results in increased expression of FAS mRNA] (PMID 19593819)
- the compound inhibits the reaction [Acetaminophen results in increased expression of FASL mRNA] (PMID 19739265)
- 5-(3-methoxy-5-(4-methoxystyryl)phenoxy)-2,2-dimethylpentanoic acid analog inhibits the reaction [[the compound deficiency co-treated with Choline deficiency] results in increased expression of FASN mRNA] (PMID 30745416)
- 5-(3-methoxy-5-(4-methoxystyryl)phenoxy)-2,2-dimethylpentanoic acid analog inhibits the reaction [[the compound deficiency co-treated with Choline deficiency] results in increased expression of FASN protein] (PMID 30745416)
- alisol A 24-acetate inhibits the reaction [[the compound deficiency co-treated with Choline deficiency] results in increased expression of FASN protein] (PMID 27773935)
- Chenodeoxycholic Acid inhibits the reaction [[the compound deficiency co-treated with Choline deficiency] results in increased expression of FASN protein] (PMID 27773935)
- [Choline deficiency co-treated with the compound deficiency] results in decreased expression of FASN mRNA (PMID 25178843)
- [the compound deficiency co-treated with Choline deficiency co-treated with 3,4,5,3',4'-pentachlorobiphenyl] results in decreased expression of FASN mRNA (PMID 28163111)
- [the compound deficiency co-treated with Choline deficiency co-treated with Dietary Fats] results in increased expression of FASN mRNA (PMID 31678261)
- [the compound deficiency co-treated with Choline deficiency co-treated with Folic Acid deficiency] results in increased methylation of FASN gene (PMID 20938992)
- [the compound deficiency co-treated with Choline deficiency] results in decreased expression of FASN mRNA (PMID 23038002)
- [the compound deficiency co-treated with Choline deficiency] results in increased expression of FASN mRNA (PMID 30745416)
- [the compound deficiency co-treated with Choline deficiency] results in increased expression of FASN protein (PMID 27773935, 30745416)
- the compound inhibits the reaction [[Choline deficiency co-treated with the compound deficiency] results in decreased expression of FASN mRNA] (PMID 25178843)
- pregna-4,17-diene-3,16-dione inhibits the reaction [alisol A 24-acetate inhibits the reaction [[the compound deficiency co-treated with Choline deficiency] results in increased expression of FASN protein]] (PMID 27773935)
- [the compound deficiency co-treated with Choline deficiency co-treated with Folic Acid deficiency] results in increased methylation of FAT1 gene (PMID 20938992)
- [the compound deficiency co-treated with Choline deficiency co-treated with Folic Acid deficiency] results in decreased methylation of FBH1 gene (PMID 20938992)
- [the compound deficiency co-treated with Choline deficiency co-treated with Folic Acid deficiency] results in increased methylation of FBLN2 gene (PMID 20938992)
- [the compound deficiency co-treated with Choline deficiency co-treated with Folic Acid deficiency] results in increased expression of FBLN5 mRNA (PMID 20938992)
- [the compound deficiency co-treated with Choline deficiency co-treated with Folic Acid deficiency] results in increased expression of FBN1 mRNA (PMID 20938992)
- [the compound deficiency co-treated with Choline deficiency co-treated with Folic Acid deficiency] results in increased expression of FBN2 mRNA (PMID 20938992)
- [the compound deficiency co-treated with Choline deficiency co-treated with Folic Acid deficiency] results in increased expression of FBP2 mRNA (PMID 20938992)
- [the compound deficiency co-treated with Choline deficiency co-treated with Folic Acid deficiency] results in decreased methylation of FBXL21 gene (PMID 20938992)
- [the compound deficiency co-treated with Choline deficiency co-treated with Folic Acid deficiency] results in decreased methylation of FBXL6 gene (PMID 20938992)
- [the compound deficiency co-treated with Choline deficiency co-treated with Folic Acid deficiency] results in increased expression of FBXO32 mRNA (PMID 20938992)
- [the compound deficiency co-treated with Choline deficiency co-treated with Folic Acid deficiency] results in decreased methylation of FBXO38 gene (PMID 20938992)
- [the compound deficiency co-treated with Choline deficiency co-treated with Folic Acid deficiency] results in increased methylation of FBXO42 gene (PMID 20938992)
- [the compound deficiency co-treated with Choline deficiency co-treated with Folic Acid deficiency] results in decreased methylation of FBXO43 gene (PMID 20938992)
- [the compound deficiency co-treated with Choline deficiency co-treated with Folic Acid deficiency] results in decreased expression of FBXO9 mRNA (PMID 20938992)
- [the compound deficiency co-treated with Choline deficiency co-treated with Folic Acid deficiency] results in decreased methylation of FBXO9 gene (PMID 20938992)
- [the compound deficiency co-treated with Choline deficiency co-treated with Folic Acid deficiency] results in increased expression of FBXW15 mRNA (PMID 20938992)
- [the compound deficiency co-treated with Choline deficiency co-treated with Folic Acid deficiency] results in increased expression of FBXW17 mRNA (PMID 20938992)
- [the compound deficiency co-treated with Choline deficiency co-treated with Folic Acid deficiency] results in increased expression of FCER1G mRNA (PMID 20938992)
- [the compound deficiency co-treated with Choline deficiency co-treated with Folic Acid deficiency] results in increased expression of FCGR3 mRNA (PMID 20938992)
- [the compound deficiency co-treated with Choline deficiency co-treated with Folic Acid deficiency] results in increased methylation of FCMR gene (PMID 20938992)
- [the compound deficiency co-treated with Choline deficiency co-treated with Folic Acid deficiency] results in increased expression of FCRL2 mRNA (PMID 20938992)
- [the compound deficiency co-treated with Choline deficiency co-treated with Folic Acid deficiency] results in decreased expression of FECH mRNA (PMID 20938992)
- [the compound deficiency co-treated with Choline deficiency co-treated with Folic Acid deficiency] results in decreased methylation of FECH gene (PMID 20938992)
- [the compound deficiency co-treated with Choline deficiency co-treated with Folic Acid deficiency] results in decreased methylation of FEM1C gene (PMID 20938992)
- [the compound deficiency co-treated with Choline deficiency co-treated with Folic Acid deficiency] results in increased expression of FEZ1 mRNA (PMID 20938992)
- [the compound deficiency co-treated with Choline deficiency co-treated with Folic Acid deficiency] results in decreased methylation of FEZF2 gene (PMID 20938992)
- [the compound deficiency co-treated with Choline deficiency co-treated with Folic Acid deficiency] results in increased expression of FFAR4 mRNA (PMID 20938992)
- [the compound deficiency co-treated with Choline deficiency co-treated with Folic Acid deficiency] results in decreased expression of FGA mRNA (PMID 20938992)
- [the compound deficiency co-treated with Choline deficiency co-treated with Folic Acid deficiency] results in increased expression of FGD1 mRNA (PMID 20938992)
- [the compound deficiency co-treated with Choline deficiency co-treated with Folic Acid deficiency] results in increased expression of FGD3 mRNA (PMID 20938992)
- [the compound deficiency co-treated with Choline deficiency co-treated with Folic Acid deficiency] results in decreased methylation of and results in increased expression of FGF12 (PMID 20938992)

Compound: Methionine (MeSH D008715)
